Organism: Homo sapiens

Regulation collected from pathway and interaction resources:
CDK2 (Cyclin-dependent kinase 2) acts on [this gene product] [NetworKIN, PhosphoSite; PMID 17570479]
GSK3B (Glycogen synthase kinase-3 beta) acts on [this gene product] [HPRD, NetworKIN, PhosphoSite, iPTMnet, phosphoELM; PMID 17570479]
MYC (Myc proto-oncogene protein) activates [this gene product] [SPIKE; PMID 17093053]
Signalling regulators without a cited paper, each acts on [this gene product]: ATM [SPIKE]; SRC [HPRD, PhosphoSite, iPTMnet, phosphoELM]
AR (Androgen receptor) regulates transcription of [this gene product] [HTRIdb; PMID 20610535]
hsa-miR-146;hsa-miR-146a targets the mRNA of [this gene product] [miRTarBase; PMID 27449900]
hsa-miR-517-5p targets the mRNA of [this gene product] [ncRDeathDB; PMID 21479368]
hsa-miR-517a targets the mRNA of [this gene product] [ncRDeathDB; PMID 21479368]
Phosphorylation at Tyr80 by SRC [PhosphoSite]
Phosphorylation at Tyr81 by SRC [PhosphoSite]
Phosphorylation at Tyr93 by SRC [PhosphoSite]
Phosphorylation at Tyr150 by SRC [PhosphoSite]
Phosphorylation at Tyr284 by SRC [HPRD, PhosphoSite, phosphoELM]
Phosphorylation at Tyr408 by SRC [HPRD, PhosphoSite, phosphoELM]
Phosphorylation at Ser531 by GSK3B [HPRD, KEA, PhosphoSite, phosphoELM; PMID 17570479]
Phosphorylation at Thr840 by CDK2 [PhosphoSite]
Binding partners, no direction known: EMD [HPRD, Lit-BM-17, SPIKE; PMID 15009215, 17145710]; YWHAG [DOMINO, HINT, HPRD, IntAct, SPIKE; PMID 15324660, 17353931, 33961781, 17145710]

Intercellular roles and location: intracellular

Target: BCLAF1
Identifier: Q9NYF8
Protein name: Bcl-2-associated transcription factor 1